RHEA:70751: 1,2-di-(9Z,12Z,15Z-octadecatrienoyl)-sn-glycero-3-phosphoethanolamine + S-adenosyl-L-methionine = 1,2-di-(9Z,12Z,15Z-octadecatrienoyl)-sn-glycero-3-phospho-N-methylethanolamine + S-adenosyl-L-homocysteine + H(+)

Left side:
- 1,2-di-(9Z,12Z,15Z-octadecatrienoyl)-sn-glycero-3-phosphoethanolamine [1,2-di-(9Z,12Z,15Z-octadecatrienoyl)-sn-glycero-3-phosphoethanolamine zwitterion]: CHEBI:189858; formula C41H70NO8P, charge 0; SMILES CC/C=C\C/C=C\C/C=C\CCCCCCCC(=O)OC[C@H](COP(=O)([O-])OCC[NH3+])OC(=O)CCCCCCC/C=C\C/C=C\C/C=C\CC
- S-adenosyl-L-methionine [S-adenosyl-L-methionine zwitterion]: CHEBI:59789; formula C15H23N6O5S, charge 1; SMILES C[S+](CC[C@H]([NH3+])C(=O)[O-])C[C@H]1O[C@@H](n2cnc3c(N)ncnc32)[C@H](O)[C@@H]1O
Right side:
- 1,2-di-(9Z,12Z,15Z-octadecatrienoyl)-sn-glycero-3-phospho-N-methylethanolamine [1,2-di-(9Z,12Z,15Z-octadecatrienoyl)-sn-glycero-3-phospho-N-methylethanolamine zwitterion]: CHEBI:189859; formula C42H72NO8P, charge 0; SMILES CC/C=C\C/C=C\C/C=C\CCCCCCCC(=O)OC[C@H](COP(=O)([O-])OCC[NH2+]C)OC(=O)CCCCCCC/C=C\C/C=C\C/C=C\CC
- S-adenosyl-L-homocysteine [S-adenosyl-L-homocysteine zwitterion]: CHEBI:57856; formula C14H20N6O5S, charge 0; SMILES Nc1ncnc2c1ncn2[C@@H]1O[C@H](CSCC[C@H]([NH3+])C(=O)[O-])[C@@H](O)[C@H]1O
- H(+) [hydron]: CHEBI:15378; formula H, charge 1; SMILES [H+]
Reaction SMILES (left to right): CC/C=C\C/C=C\C/C=C\CCCCCCCC(=O)OC[C@H](COP(=O)([O-])OCC[NH3+])OC(=O)CCCCCCC/C=C\C/C=C\C/C=C\CC.C[S+](CC[C@H]([NH3+])C(=O)[O-])C[C@H]1O[C@@H](N2C=NC3=C2N=CN=C3N)[C@H](O)[C@@H]1O>>CC/C=C\C/C=C\C/C=C\CCCCCCCC(=O)OC[C@H](COP(=O)([O-])OCC[NH2+]C)OC(=O)CCCCCCC/C=C\C/C=C\C/C=C\CC.NC1=NC=NC2=C1N=CN2[C@@H]1O[C@H](CSCC[C@H]([NH3+])C(=O)[O-])[C@@H](O)[C@H]1O.[H+]
Status: approved, chemically balanced.
Gene Ontology function: GO:0004608 phosphatidylethanolamine N-methyltransferase activity
Specific form of: a 1,2-diacyl-sn-glycero-3-phosphoethanolamine + S-adenosyl-L-methionine = a 1,2-diacyl-sn-glycero-3-phospho-N-methylethanolamine + S-adenosyl-L-homocysteine + H(+) (RHEA:11164)

Enzymes curated in Swiss-Prot (4 proteins, 4 organisms):
- Bos taurus (Bovine): PEMT, Phosphatidylethanolamine N-methyltransferase (Q7YRH6; physiological direction left-to-right; by similarity)
- Homo sapiens (Human): PEMT, Phosphatidylethanolamine N-methyltransferase (Q9UBM1; physiological direction left-to-right; by similarity)
- Mus musculus (Mouse): Pemt, Phosphatidylethanolamine N-methyltransferase (Q61907; physiological direction left-to-right; by similarity)
- Rattus norvegicus (Rat): Pemt, Phosphatidylethanolamine N-methyltransferase (Q08388; physiological direction left-to-right; curator inference; PMID:3182818)

Literature: PMID:3182818
